[methyl-Co(III) methoxylated-aromatic-compound-specific corrinoid protein]--tetrahydromethanopterin methyltransferase
Rhea reaction RHEA:75867

Enzyme classification: EC 2.1.1.384, [methyl-Co(III) methoxylated-aromatic-compound-specific corrinoid protein]--tetrahydromethanopterin methyltransferase
Equation: 5,6,7,8-tetrahydromethanopterin + methyl-Co(III)-[methoxylated-aromatic-compound-specific corrinoid protein] = 5-methyl-5,6,7,8-tetrahydromethanopterin + Co(I)-[methoxylated-aromatic-compound-specific corrinoid protein] + H(+)
Left side:
- 5,6,7,8-tetrahydromethanopterin [5,6,7,8-tetrahydromethanopterin(3−)]: CHEBI:58103; formula C30H42N6O16P, charge -3; SMILES C[C@@H]1Nc2nc(N)[nH]c(=O)c2N[C@H]1[C@@H](C)Nc1ccc(C[C@H](O)[C@H](O)[C@H](O)CO[C@H]2O[C@H](COP(=O)([O-])O[C@@H](CCC(=O)[O-])C(=O)[O-])[C@@H](O)[C@H]2O)cc1
- methyl-Co(III)-[methoxylated-aromatic-compound-specific corrinoid protein]: GENERIC:18102; reactive part methyl-Co(III) (CHEBI:85035)
Right side:
- 5-methyl-5,6,7,8-tetrahydromethanopterin [5-methyl-5,6,7,8-tetrahydromethanopterin(3−)]: CHEBI:58116; formula C31H44N6O16P, charge -3; SMILES C[C@@H]1Nc2nc(N)[nH]c(=O)c2N(C)[C@H]1[C@@H](C)Nc1ccc(C[C@H](O)[C@H](O)[C@H](O)CO[C@H]2O[C@H](COP(=O)([O-])O[C@@H](CCC(=O)[O-])C(=O)[O-])[C@@H](O)[C@H]2O)cc1
- Co(I)-[methoxylated-aromatic-compound-specific corrinoid protein]: GENERIC:18101; reactive part Co(+) (CHEBI:85033)
- H(+) [hydron]: CHEBI:15378; formula H, charge 1; SMILES [H+]
Reaction SMILES (left to right): [H][C@@]1([C@@H](C)NC2=CC=C(C[C@H](O)[C@H](O)[C@H](O)CO[C@H]3O[C@H](COP(=O)([O-])O[C@@H](CCC(=O)[O-])C(=O)[O-])[C@@H](O)[C@H]3O)C=C2)NC2=C(N=C(N)NC2=O)N[C@H]1C.C[Co+2]>>[H][C@]1([C@@H](C)NC2=CC=C(C[C@H](O)[C@H](O)[C@H](O)CO[C@H]3O[C@H](COP(=O)([O-])O[C@@H](CCC(=O)[O-])C(=O)[O-])[C@@H](O)[C@H]3O)C=C2)[C@H](C)NC2=C(C(=O)NC(N)=N2)N1C.[Co+].[H+]
Status: approved, chemically balanced.
Cross-references: MetaCyc RXN-22560; KEGG R12999

Literature: PMID:33913565, PMID:34145392
